MNXR115801: D-alanine 2-hydroxymethyltransferase

Reaction: D-alanine (MNXM1105731) + a 5,10-methylenetetrahydrofolate (MNXM162297) + H2O (WATER) = a tetrahydrofolate (MNXM13027) + 2-methyl-D-serine (MNXM1371717)
Not balanced or not checked.
Compounds:
- D-alanine (MNXM1105731; chebi:57416), C3H7NO2, charge 0, SMILES C[C@@H]([NH3+])C(=O)[O-]
- a 5,10-methylenetetrahydrofolate (MNXM162297; metacycM:METHYLENE-THF-GLU-N), C20H21N7O5*, charge -1, SMILES [*]C(=O)CC[C@H](NC(=O)C1=CC=C(N2C[C@H]3CNC4=C(C(=O)NC(N)=N4)N3C2)C=C1)C(=O)[O-]
- H2O (WATER; mnx:WATER), H2O, charge 0, SMILES [H]O[H]
- a tetrahydrofolate (MNXM13027; metacycM:THF-GLU-N), C19H21N7O5*, charge -1, SMILES [*]C(=O)CC[C@H](NC(=O)C1=CC=C(NC[C@H]2CNC3=C(N2)C(=O)NC(N)=N3)C=C1)C(=O)[O-]
- 2-methyl-D-serine (MNXM1371717; chebi:134205), C4H9NO3, charge 0, SMILES C[C@@](N)(CO)C(=O)O
EC numbers: 2.1.2.7 (D-alanine 2-hydroxymethyltransferase)

The same reaction in each source database:
- MetaCyc D-ALANINE-HYDROXYMETHYLTRANSFERASE-RXN: a 5,10-methylenetetrahydrofolate + D-alanine + H2O => 2-methylserine + a tetrahydrofolate
- ModelSEED rxn44339: H2O + D-Alanine + METHYLENE-THF-GLU-N = 2-Methylserine + THF-GLU-N
